Organism: Arabidopsis thaliana
Source: ATRM (Arabidopsis Transcriptional Regulatory Map)

Activated targets (4):
- BUM1 (AT1G62360), KNOX/ELK homeobox transcription factor: PMID 17586653, 12068101, 15100395
- CLV3 (AT2G27250), CLAVATA3: PMID 16222087, 10761929, 12725756, 19820344, 12045272, 16603652, 12615942, 12068101
- AG (AT4G18960), K-box region and MADS-box transcription factor family protein: PMID 11591338, 11703916, 19897670, 14623445, 11440722, 16115063, 12045282, 17461793, 12530963
- ANT (AT4G37750), Integrase-type DNA-binding superfamily protein: PMID 15004006, 12000795

Repressed targets (5):
- ARR7 (AT1G19050), response regulator 7: PMID 14310219, 18065689, 14310202, 18980654, 16372013
- LEC1 (AT1G21970), Histone superfamily protein: PMID 12000682
- ARR15 (AT1G74890), response regulator 15: PMID 14310219, 14310202, 18980654, 16372013
- ARR5 (AT3G48100), response regulator 5: PMID 14310219, 20377701, 18065689, 14310202, 18980654, 16372013
- ARR6 (AT5G62920), response regulator 6: PMID 14310219, 18065689, 14310202, 18980654, 16372013

Regulon: WUS regulon
Regulator gene: AT2G17950, Homeodomain-like superfamily protein
